# GlcR regulon

Organism: Bifidobacterium longum subsp. infantis ATCC 15697
Source: RegPrecise 3
Regulator type: Transcription factor
Size: 2 genes in 1 operons
Method: comparative genomics reconstruction; positions are relative to the first gene's start codon

Regulated operons:
- ptsG-glcR. Site: AGGGTTGCTACTC-(7)-GAGGCAAGACCTG at -192 (score 9.3). Genes: ptsG (Blon_2183): PTS system, glucose-specific IIABC component; glcR (Blon_2182): Glucose utilization antiterminator, BglG family.

Biological process: Glucose utilization
Regulator family: BglG
Regulator locus tag: Blon_2182
Regulog: GlcR - Bifidobacteriaceae
